# Calcium diiodostearate (JAN)
KEGG drug D01927

Properties:
Formula: (C18H33I2O2)2. Ca
Exact mass: 1110.0766
Mol weight: 1110.6027

Efficacy:
Supplement (iodine)

Cross-references:
CAS: 74988-01-5
PubChem: 7848989
ChEBI: 31339
LigandBox: D01927
